MNXR131269: 2,6-dioxo-6-phenylhexa-3-enoate hydrolase

Reaction: 2-Hydroxy-cis-hex-2,4-dienoate + formate = 2-Hydroxy-5-methyl-6-oxo-2,4-dienoate + H2O
Not balanced or not checked.
Compounds:
- 2-Hydroxy-cis-hex-2,4-dienoate (MNXM1363903; chebi:1142), C6H8O3, charge 0, SMILES C/C=C\C=C(\O)C(=O)O
- formate (MNXM39; chebi:15740), CHO2, charge -1, SMILES [H]C(=O)[O-]
- 2-Hydroxy-5-methyl-6-oxo-2,4-dienoate (MNXM165931; sabiorkM:27648)
- H2O (WATER; mnx:WATER), H2O, charge 0, SMILES [H]O[H]
EC numbers: 3.1.1; 3.7.1.8 (2,6-dioxo-6-phenylhexa-3-enoate hydrolase)

The same reaction in each source database:
- SABIO-RK 12373: H2O + 2-Hydroxy-5-methyl-6-oxo-2,4-dienoate = Formate + 2-Hydroxy-2,4-hexadienoate
